Reaction: Mesaconate + CoA <=> 2-Methylfumaryl-CoA + H2O
KEGG reaction R03695

[Equation]
Mesaconate + CoA <=> 2-Methylfumaryl-CoA + H2O

[Compounds]
H2O (C00001, H2O)
CoA (C00010, C21H36N7O16P3S)
Mesaconate (C01732, C5H6O4)
2-Methylfumaryl-CoA (C06028, C26H40N7O19P3S)

[Substrate-product pairs]
CoA / 2-Methylfumaryl-CoA (RC00004)
Mesaconate / 2-Methylfumaryl-CoA (RC00978)

[Pathways]
C5-Branched dibasic acid metabolism (map00660)
Metabolic pathways (map01100)
